Proposed model of PYCR1 interference on HCC cell proliferation and apoptosis
PYCR1 interference inhibits cell growth and survival via c-Jun N-terminal kinase/insulin receptor substrate 1 (JNK/IRS1) pathway in hepatocellular cancer. Juhua Zhuang, et al. J Transl Med. 2019;17:343. PMC6796468, F5

Proposed model of PYCR1 interference on HCC cell proliferation and apoptosis. PYCR1 interference could inhibit IRS1 expression and insulin resistance via JNK signaling pathway suppression, which subsequently inhibited HCC cell proliferation and promoted cell apoptosis

Text mining of the figure suggests these Homo sapiens genes: PYCR1, JUN, IRS1
